Ldb2 (MGI:MGI:894670)
GO-CAM causal activity model. Organism: Mus musculus.

Annotated activities:
- Ldb2 has LIM domain binding [phage display: PMID 9192866]
- Ldb2 acts causally upstream of or within somatic stem cell population maintenance (occurs in coat hair follicle) [genetic interaction: PMID 17991461]
- Ldb2 acts causally upstream of or within hair follicle development (results in development of coat hair follicle) [genetic interaction: PMID 17991461]
- Ldb2 acts causally upstream of or within positive regulation of cellular component biogenesis [genetic interaction: PMID 17991461]
- Ldb2 acts causally upstream of or within positive regulation of transcription by RNA polymerase II [genetic interaction: PMID 10431247]
- Ldb2 acts causally upstream of or within epithelial structure maintenance (occurs in cornea epithelium) [genetic interaction: PMID 17991461]
- Ldb2 has protein binding; input Lmo4 [physical interaction: PMID 9860983]
- Ldb2 has protein binding; input Rlim [physical interaction: PMID 10431247]
- Ldb2 has protein binding [co-immunoprecipitation: PMID 9192866]
Other statements:
- Ldb2 (part of transcription regulator complex) [direct assay: PMID 9192866]